Flavonoid biosynthesis: steps and enzymes across species

Class: Secondary metabolite biosynthesis. Curated in 85 organisms.

Members:
- Chalcone synthase (EC 2.3.1.74), 28 proteins: (E)-4-coumaroyl-CoA + 3 malonyl-CoA + 3 H(+) = 2',4,4',6'-tetrahydroxychalcone + 3 CO2 + 4 CoA
- Chalcone--flavanone isomerase (EC 5.5.1.6), 26 proteins: a chalcone = a flavanone.
- Chalcone synthase 1 (EC 2.3.1.74), 17 proteins: (E)-4-coumaroyl-CoA + 3 malonyl-CoA + 3 H(+) = 2',4,4',6'-tetrahydroxychalcone + 3 CO2 + 4 CoA
- Chalcone synthase 2 (EC 2.3.1.74), 14 proteins: (E)-4-coumaroyl-CoA + 3 malonyl-CoA + 3 H(+) = 2',4,4',6'-tetrahydroxychalcone + 3 CO2 + 4 CoA
- Chalcone synthase 3 (EC 2.3.1.74), 9 proteins: (E)-4-coumaroyl-CoA + 3 malonyl-CoA + 3 H(+) = 2',4,4',6'-tetrahydroxychalcone + 3 CO2 + 4 CoA
- Naringenin,2-oxoglutarate 3-dioxygenase (EC 1.14.11.9), 8 proteins: a (2S)-flavan-4-one + 2-oxoglutarate + O2 = a (2R,3R)-dihydroflavonol + succinate + CO2
- Flavonol synthase/flavanone 3-hydroxylase (EC 1.14.11.9, 1.14.20.6), 8 proteins: a (2R,3R)-dihydroflavonol + 2-oxoglutarate + O2 = a flavonol + succinate + CO2 + H2O; a (2S)-flavan-4-one + 2-oxoglutarate + O2 = a (2R,3R)-dihydroflavonol + succinate + CO2
- Chalcone--flavanone isomerase 1 (EC 5.5.1.6), 7 proteins: a chalcone = a flavanone.
- Chalcone synthase A (EC 2.3.1.74), 7 proteins: (E)-4-coumaroyl-CoA + 3 malonyl-CoA + 3 H(+) = 2',4,4',6'-tetrahydroxychalcone + 3 CO2 + 4 CoA
- Chalcone--flavanone isomerase 2 (EC 5.5.1.6), 6 proteins: a chalcone = a flavanone.
- Chalcone synthase B (EC 2.3.1.74), 6 proteins: (E)-4-coumaroyl-CoA + 3 malonyl-CoA + 3 H(+) = 2',4,4',6'-tetrahydroxychalcone + 3 CO2 + 4 CoA
- Chalcone synthase 4 (EC 2.3.1.74), 5 proteins: (E)-4-coumaroyl-CoA + 3 malonyl-CoA + 3 H(+) = 2',4,4',6'-tetrahydroxychalcone + 3 CO2 + 4 CoA
- Chalcone synthase 5 (EC 2.3.1.74), 4 proteins: (E)-4-coumaroyl-CoA + 3 malonyl-CoA + 3 H(+) = 2',4,4',6'-tetrahydroxychalcone + 3 CO2 + 4 CoA
- Chalcone synthase 6 (EC 2.3.1.74), 4 proteins: (E)-4-coumaroyl-CoA + 3 malonyl-CoA + 3 H(+) = 2',4,4',6'-tetrahydroxychalcone + 3 CO2 + 4 CoA
- Anthocyanidin reductase ((2S)-flavan-3-ol-forming) (EC 1.3.1.112), 3 proteins: a (2S,3R)-flavan-3-ol + 2 NADP(+) = an anthocyanidin with a 3-hydroxy group + 2 NADPH + 2 H(+); a (2S,3S)-flavan-3-ol + 2 NADP(+) = an anthocyanidin with a 3-hydroxy group + 2 NADPH + 2 H(+)
- Chalcone synthase 7 (EC 2.3.1.74), 3 proteins: (E)-4-coumaroyl-CoA + 3 malonyl-CoA + 3 H(+) = 2',4,4',6'-tetrahydroxychalcone + 3 CO2 + 4 CoA
- Flavonoid 3'-monooxygenase (EC 1.14.14.82), 2 proteins: a 3'-unsubstituted flavone + reduced [NADPH--hemoprotein reductase] + O2 = a 3'-hydroxyflavone + oxidized [NADPH--hemoprotein reductase] + H2O + H(+)
- 2-hydroxyisoflavanone dehydratase (EC 3.1.1.1, 4.2.1.105), 2 proteins: (2R,3S)-2,4',7-trihydroxyisoflavanone = daidzein + H2O + H(+); 2-hydroxy-2,3-dihydrogenistein = genistein + H2O + H(+); a carboxylic ester + H2O = an alcohol + a carboxylate + H(+)
- Chalcone--flavanone isomerase 3 (EC 5.5.1.6), 2 proteins: a chalcone = a flavanone.
- Chalcone synthase 8 (EC 2.3.1.74), 2 proteins: (E)-4-coumaroyl-CoA + 3 malonyl-CoA + 3 H(+) = 2',4,4',6'-tetrahydroxychalcone + 3 CO2 + 4 CoA
- Chalcone synthase 9 (EC 2.3.1.74), 2 proteins: (E)-4-coumaroyl-CoA + 3 malonyl-CoA + 3 H(+) = 2',4,4',6'-tetrahydroxychalcone + 3 CO2 + 4 CoA
- Chalcone synthase D (EC 2.3.1.74), 2 proteins: (E)-4-coumaroyl-CoA + 3 malonyl-CoA + 3 H(+) = 2',4,4',6'-tetrahydroxychalcone + 3 CO2 + 4 CoA
- Chalcone synthase E (EC 2.3.1.74), 2 proteins: (E)-4-coumaroyl-CoA + 3 malonyl-CoA + 3 H(+) = 2',4,4',6'-tetrahydroxychalcone + 3 CO2 + 4 CoA
- Chalcone synthase 1A (EC 2.3.1.74), 2 proteins: (E)-4-coumaroyl-CoA + 3 malonyl-CoA + 3 H(+) = 2',4,4',6'-tetrahydroxychalcone + 3 CO2 + 4 CoA
- Chalcone synthase 1B (EC 2.3.1.74), 2 proteins: (E)-4-coumaroyl-CoA + 3 malonyl-CoA + 3 H(+) = 2',4,4',6'-tetrahydroxychalcone + 3 CO2 + 4 CoA
- Chalcone synthase H2 (EC 2.3.1.74), 2 proteins: (E)-4-coumaroyl-CoA + 3 malonyl-CoA + 3 H(+) = 2',4,4',6'-tetrahydroxychalcone + 3 CO2 + 4 CoA
- Putative anthocyanidin reductase (EC 1.3.1.-), 1 protein
- Anthocyanidin 3-O-glucoside 2'''-O-xylosyltransferase (EC 2.4.2.51), 1 protein: an anthocyanidin 3-O-beta-D-glucoside + UDP-alpha-D-xylose = an anthocyanidin 3-O-beta-D-sambubioside + UDP + 2 H(+)
- Type III polyketide synthase C (EC 2.3.1.-), 1 protein
- Anthocyanidin reductase (EC 1.3.1.77), 1 protein: a (2R,3R)-flavan-3-ol + 2 NAD(+) = an anthocyanidin with a 3-hydroxy group + 2 NADH + 2 H(+); a (2R,3R)-flavan-3-ol + 2 NADP(+) = an anthocyanidin with a 3-hydroxy group + 2 NADPH + 2 H(+)
- Probable chalcone--flavanone isomerase 3 (EC 5.5.1.6), 1 protein: a chalcone = a flavanone.
- Protein DETOXIFICATION 41, 1 protein
- Flavonol synthase 3 (EC 1.14.20.6), 1 protein: a (2R,3R)-dihydroflavonol + 2-oxoglutarate + O2 = a flavonol + succinate + CO2 + H2O
- Probable flavonol synthase 4 (EC 1.14.20.6), 1 protein: a (2R,3R)-dihydroflavonol + 2-oxoglutarate + O2 = a flavonol + succinate + CO2 + H2O
- Probable flavonol synthase 5 (EC 1.14.20.6), 1 protein: a (2R,3R)-dihydroflavonol + 2-oxoglutarate + O2 = a flavonol + succinate + CO2 + H2O
- Probable flavonol synthase 6 (EC 1.14.20.6), 1 protein: a (2R,3R)-dihydroflavonol + 2-oxoglutarate + O2 = a flavonol + succinate + CO2 + H2O
- Type III polyketide synthase A (EC 2.3.1.-), 1 protein
- Type III polyketide synthase B (EC 2.3.1.-), 1 protein
- UDP-glucosyl transferase 73B2 (EC 2.4.1.-, 2.4.1.237), 1 protein: a 7-O-hydroxy-flavonol + UDP-alpha-D-glucose = a flavonol 7-O-beta-D-glucoside + UDP + H(+)
- Polyketide synthase BAS (EC 2.3.1.212), 1 protein: 4-coumaroyl-CoA + malonyl-CoA + H2O + H(+) = 4-hydroxybenzalacetone + 2 CO2 + 2 CoA
- Flavonoid 3'-monooxygenase CYP75B3 (EC 1.14.14.82), 1 protein: a 3'-unsubstituted flavone + reduced [NADPH--hemoprotein reductase] + O2 = a 3'-hydroxyflavone + oxidized [NADPH--hemoprotein reductase] + H2O + H(+)
- Flavonoid 3'-monooxygenase CYP75B4 (EC 1.14.14.82), 1 protein: a 3'-unsubstituted flavone + reduced [NADPH--hemoprotein reductase] + O2 = a 3'-hydroxyflavone + oxidized [NADPH--hemoprotein reductase] + H2O + H(+)
- Cytochrome P450 93G1 (EC 1.14.19.76), 1 protein: a flavanone + reduced [NADPH--hemoprotein reductase] + O2 = a flavone + oxidized [NADPH--hemoprotein reductase] + 2 H2O + H(+)
- Cytochrome P450 93G2 (EC 1.14.14.162), 1 protein: a flavanone + reduced [NADPH--hemoprotein reductase] + O2 = a 2-hydroxyflavanone + oxidized [NADPH--hemoprotein reductase] + H2O + H(+); (2S)-naringenin + reduced [NADPH--hemoprotein reductase] + O2 = (2S)-2-hydroxynaringenin + oxidized [NADPH--hemoprotein reductase] + H2O + H(+); (S)-eriodictyol + reduced [NADPH--hemoprotein reductase] + O2 = (2S)-2-hydroxyeriodictyol + oxidized [NADPH--hemoprotein reductase] + H2O + H(+)
- Flavanone 3-dioxygenase 1 (EC 1.14.11.9), 1 protein: a (2S)-flavan-4-one + 2-oxoglutarate + O2 = a (2R,3R)-dihydroflavonol + succinate + CO2
- Flavanone 3-dioxygenase 2 (EC 1.14.11.9), 1 protein: a (2S)-flavan-4-one + 2-oxoglutarate + O2 = a (2R,3R)-dihydroflavonol + succinate + CO2
- Flavanone 3-dioxygenase 3 (EC 1.14.11.9), 1 protein: a (2S)-flavan-4-one + 2-oxoglutarate + O2 = a (2R,3R)-dihydroflavonol + succinate + CO2
- Bisdemethoxycurcumin synthase (EC 2.3.1.211), 1 protein: 2 4-coumaroyl-CoA + malonyl-CoA + H2O + H(+) = bisdemethoxycurcumin + 2 CO2 + 3 CoA
- (2S)-flavanone 2-hydroxylase (EC 1.14.14.162), 1 protein: a flavanone + reduced [NADPH--hemoprotein reductase] + O2 = a 2-hydroxyflavanone + oxidized [NADPH--hemoprotein reductase] + H2O + H(+); (2S)-liquiritigenin + reduced [NADPH--hemoprotein reductase] + O2 = licodione + oxidized [NADPH--hemoprotein reductase] + H2O + 2 H(+); (2S)-naringenin + reduced [NADPH--hemoprotein reductase] + O2 = (2S)-2-hydroxynaringenin + oxidized [NADPH--hemoprotein reductase] + H2O + H(+)
- Cytochrome P450 93B2 (EC 1.14.19.76), 1 protein: a flavanone + reduced [NADPH--hemoprotein reductase] + O2 = a flavone + oxidized [NADPH--hemoprotein reductase] + 2 H2O + H(+)
- Chalcone--flavanone isomerase 1A (EC 5.5.1.6), 1 protein: a chalcone = a flavanone.
- Chalcone--flavanone isomerase 1B-1 (EC 5.5.1.6), 1 protein: a chalcone = a flavanone.
- Chalcone--flavanone isomerase 1B-2 (EC 5.5.1.6), 1 protein: a chalcone = a flavanone.
- Chalcone--flavanone isomerase 2-A (EC 5.5.1.6), 1 protein: a chalcone = a flavanone.
- Chalcone--flavanone isomerase 2-B (EC 5.5.1.6), 1 protein: a chalcone = a flavanone.
- Cytochrome P450 93B16 (EC 1.14.19.76), 1 protein: a flavanone + reduced [NADPH--hemoprotein reductase] + O2 = a flavone + oxidized [NADPH--hemoprotein reductase] + 2 H2O + H(+)
- Chalcone synthase RJ5 (EC 2.3.1.74), 1 protein: (E)-4-coumaroyl-CoA + 3 malonyl-CoA + 3 H(+) = 2',4,4',6'-tetrahydroxychalcone + 3 CO2 + 4 CoA
- Chalcone synthase 4-1 (EC 2.3.1.74), 1 protein: (E)-4-coumaroyl-CoA + 3 malonyl-CoA + 3 H(+) = 2',4,4',6'-tetrahydroxychalcone + 3 CO2 + 4 CoA
- Chalcone synthase 4-2 (EC 2.3.1.74), 1 protein: (E)-4-coumaroyl-CoA + 3 malonyl-CoA + 3 H(+) = 2',4,4',6'-tetrahydroxychalcone + 3 CO2 + 4 CoA
- Chalcone synthase 6-4 (EC 2.3.1.74), 1 protein: (E)-4-coumaroyl-CoA + 3 malonyl-CoA + 3 H(+) = 2',4,4',6'-tetrahydroxychalcone + 3 CO2 + 4 CoA
- Chalcone--flavanone isomerase A (EC 5.5.1.6), 1 protein: a chalcone = a flavanone.
- Chalcone--flavanone isomerase B (EC 5.5.1.6), 1 protein: a chalcone = a flavanone.
- Chalcone--flavanone isomerase C (EC 5.5.1.6), 1 protein: a chalcone = a flavanone.
- Chalcone synthase F (EC 2.3.1.74), 1 protein: (E)-4-coumaroyl-CoA + 3 malonyl-CoA + 3 H(+) = 2',4,4',6'-tetrahydroxychalcone + 3 CO2 + 4 CoA
- Chalcone synthase G (EC 2.3.1.74), 1 protein: (E)-4-coumaroyl-CoA + 3 malonyl-CoA + 3 H(+) = 2',4,4',6'-tetrahydroxychalcone + 3 CO2 + 4 CoA
- Chalcone synthase J (EC 2.3.1.74), 1 protein: (E)-4-coumaroyl-CoA + 3 malonyl-CoA + 3 H(+) = 2',4,4',6'-tetrahydroxychalcone + 3 CO2 + 4 CoA
- Chalcone synthase DII (EC 2.3.1.74), 1 protein: (E)-4-coumaroyl-CoA + 3 malonyl-CoA + 3 H(+) = 2',4,4',6'-tetrahydroxychalcone + 3 CO2 + 4 CoA
- Chalcone synthase DIII (EC 2.3.1.74), 1 protein: (E)-4-coumaroyl-CoA + 3 malonyl-CoA + 3 H(+) = 2',4,4',6'-tetrahydroxychalcone + 3 CO2 + 4 CoA
- Chalcone synthase DIV (EC 2.3.1.74), 1 protein: (E)-4-coumaroyl-CoA + 3 malonyl-CoA + 3 H(+) = 2',4,4',6'-tetrahydroxychalcone + 3 CO2 + 4 CoA
- Chalcone synthase LF1 (EC 2.3.1.74), 1 protein: (E)-4-coumaroyl-CoA + 3 malonyl-CoA + 3 H(+) = 2',4,4',6'-tetrahydroxychalcone + 3 CO2 + 4 CoA
- Chalcone synthase LF2 (EC 2.3.1.74), 1 protein: (E)-4-coumaroyl-CoA + 3 malonyl-CoA + 3 H(+) = 2',4,4',6'-tetrahydroxychalcone + 3 CO2 + 4 CoA
- Chalcone synthase LF3 (EC 2.3.1.74), 1 protein: (E)-4-coumaroyl-CoA + 3 malonyl-CoA + 3 H(+) = 2',4,4',6'-tetrahydroxychalcone + 3 CO2 + 4 CoA
- Chalcone synthase LF4 (EC 2.3.1.74), 1 protein: (E)-4-coumaroyl-CoA + 3 malonyl-CoA + 3 H(+) = 2',4,4',6'-tetrahydroxychalcone + 3 CO2 + 4 CoA
- Chalcone synthase C (EC 2.3.1.74), 1 protein: (E)-4-coumaroyl-CoA + 3 malonyl-CoA + 3 H(+) = 2',4,4',6'-tetrahydroxychalcone + 3 CO2 + 4 CoA
- Chalcone synthase C2 (EC 2.3.1.74), 1 protein: (E)-4-coumaroyl-CoA + 3 malonyl-CoA + 3 H(+) = 2',4,4',6'-tetrahydroxychalcone + 3 CO2 + 4 CoA
- Chalcone synthase WHP1 (EC 2.3.1.74), 1 protein: (E)-4-coumaroyl-CoA + 3 malonyl-CoA + 3 H(+) = 2',4,4',6'-tetrahydroxychalcone + 3 CO2 + 4 CoA
- Chalcone synthase 17 (EC 2.3.1.74), 1 protein: (E)-4-coumaroyl-CoA + 3 malonyl-CoA + 3 H(+) = 2',4,4',6'-tetrahydroxychalcone + 3 CO2 + 4 CoA
- Chalcone synthase cfoA (EC 2.3.1.-, 6.3.2.-), 1 protein
- Methyltransferase cfoB (EC 2.1.1.-), 1 protein
- Methyltransferase cfoC (EC 2.1.1.-), 1 protein
- Methyltransferase cfoD (EC 2.1.1.-), 1 protein
- Monooxygenase cfoE (EC 1.-.-.-), 1 protein
- Monooxygenase cfoF (EC 1.14.-.-), 1 protein
- FAD-dependent monooxygenase cfoG (EC 1.-.-.-), 1 protein
- Cytochrome P450 monooxygenase cfoH (EC 1.-.-.-), 1 protein
- Dehydratase cfoI (EC 4.2.1.-), 1 protein
- Flavone synthase cfoJ (EC 1.14.-.-), 1 protein
- Chalcone isomerase cfoK (EC 5.5.1.6), 1 protein: a chalcone = a flavanone.
- Chalcone isomerase-like protein 1 (EC 5.5.1.6), 1 protein: a chalcone = a flavanone.
- Chalcone isomerase-like protein 2 (EC 5.5.1.6), 1 protein: a chalcone = a flavanone.
- Chalcone synthase H1 (EC 2.3.1.74, 2.3.1.156), 1 protein: (E)-4-coumaroyl-CoA + 3 malonyl-CoA + 3 H(+) = 2',4,4',6'-tetrahydroxychalcone + 3 CO2 + 4 CoA; 3-methylbutanoyl-CoA + 3 malonyl-CoA + 3 H(+) = phlorisovalerophenone + 3 CO2 + 4 CoA
- Chalcone synthase H3 (EC 2.3.1.74), 1 protein: (E)-4-coumaroyl-CoA + 3 malonyl-CoA + 3 H(+) = 2',4,4',6'-tetrahydroxychalcone + 3 CO2 + 4 CoA
- Flavanone 3-dioxygenase (EC 1.14.11.9), 1 protein: a (2S)-flavan-4-one + 2-oxoglutarate + O2 = a (2R,3R)-dihydroflavonol + succinate + CO2
- Flavone synthase (EC 1.14.20.5), 1 protein: a flavanone + 2-oxoglutarate + O2 = a flavone + succinate + CO2 + H2O
- Curcumin synthase 1 (EC 2.3.1.217), 1 protein: (E)-feruloylacetyl-CoA + (E)-feruloyl-CoA + H2O = curcumin + CO2 + 2 CoA
- Curcumin synthase 2 (EC 2.3.1.217), 1 protein: (E)-feruloylacetyl-CoA + (E)-feruloyl-CoA + H2O = curcumin + CO2 + 2 CoA
- Curcumin synthase 3 (EC 2.3.1.217, 2.3.1.219), 1 protein: (E)-feruloylacetyl-CoA + (E)-feruloyl-CoA + H2O = curcumin + CO2 + 2 CoA; (E)-feruloylacetyl-CoA + (E)-4-coumaroyl-CoA + H2O = demethoxycurcumin + CO2 + 2 CoA; (4-coumaroyl)acetyl-CoA + 4-coumaroyl-CoA + H2O = bisdemethoxycurcumin + CO2 + 2 CoA
- Phenylpropanoylacetyl-CoA synthase (EC 2.3.1.218), 1 protein: (E)-feruloyl-CoA + malonyl-CoA + H(+) = (E)-feruloylacetyl-CoA + CO2 + CoA; 4-coumaroyl-CoA + malonyl-CoA + H(+) = (4-coumaroyl)acetyl-CoA + CO2 + CoA
- Putative dihydroflavonol 4-reductase (EC 1.1.1.219), 1 protein: a (2R,3S,4S)-leucoanthocyanidin + NADP(+) = a (2R,3R)-dihydroflavonol + NADPH + H(+)
- Aloesone synthase (EC 2.3.1.-), 1 protein
- Octaketide synthase 2 (EC 2.3.1.-), 1 protein
- Octaketide synthase 3 (EC 2.3.1.-), 1 protein
- Octaketide synthase 1 (EC 2.3.1.-), 1 protein
- 5,7-dihydroxy-2-methylchromone synthase (EC 2.3.1.216), 1 protein: 5 malonyl-CoA + 4 H(+) = 5,7-dihydroxy-2-methyl-4H-chromen-4-one + 5 CO2 + 5 CoA + H2O
- Polyketide synthase 37 (EC 2.3.1.-, 2.3.1.74), 1 protein: (E)-4-coumaroyl-CoA + 3 malonyl-CoA + 3 H(+) = 2',4,4',6'-tetrahydroxychalcone + 3 CO2 + 4 CoA; hexanoyl-CoA + 3 malonyl-CoA + 3 H(+) = 2,4,6-trihydroxyphenylhexan-1-one + 3 CO2 + 4 CoA
- Probable polyketide synthase 1 (EC 2.3.1.-, 2.3.1.74), 1 protein: (E)-4-coumaroyl-CoA + 3 malonyl-CoA + 3 H(+) = 2',4,4',6'-tetrahydroxychalcone + 3 CO2 + 4 CoA
- Polyketide synthase 1 (EC 2.3.1.74), 1 protein: (E)-4-coumaroyl-CoA + 3 malonyl-CoA + 3 H(+) = 2',4,4',6'-tetrahydroxychalcone + 3 CO2 + 4 CoA
- Polyketide synthase 3 (EC 2.3.1.74), 1 protein: (E)-4-coumaroyl-CoA + 3 malonyl-CoA + 3 H(+) = 2',4,4',6'-tetrahydroxychalcone + 3 CO2 + 4 CoA
- Polyketide synthase 4 (EC 2.3.1.212, 2.3.1.74), 1 protein: 4-coumaroyl-CoA + malonyl-CoA + H2O + H(+) = 4-hydroxybenzalacetone + 2 CO2 + 2 CoA; (E)-4-coumaroyl-CoA + 3 malonyl-CoA + 3 H(+) = 2',4,4',6'-tetrahydroxychalcone + 3 CO2 + 4 CoA
- Polyketide synthase 5 (EC 2.3.1.74), 1 protein: (E)-4-coumaroyl-CoA + 3 malonyl-CoA + 3 H(+) = 2',4,4',6'-tetrahydroxychalcone + 3 CO2 + 4 CoA
- Methyltransferase sarcD (EC 2.1.1.-), 1 protein
- Flavonoid 3-O-glucosyltransferase (EC 2.4.1.-), 1 protein
